BCRP3 (Homo sapiens): relations recorded in Comparative Toxicogenomics Database

BCRP3 is affected by aristolochic acid A [PMID 33212167]; lead(0) [PMID 19921347].